Organism: Homo sapiens
Source: CollecTRI2
Regulator class: candidate transcription cofactor
Content: signed links from curated resources and from text mining of abstracts (ExTRI2); counts in brackets are statements of an increase or a decrease

Activated targets (20):
- ZEB2 (zinc finger E-box binding homeobox 2): ExTRI2; PMID 28276310
- BMI1 (BMI1 proto-oncogene, polycomb ring finger): ExTRI2; PMID 34293363, 31138311
- PLK1 (polo like kinase 1): ExTRI2 (2 up, 0 down); PMID 31263147
- ABL2 (ABL proto-oncogene 2, non-receptor tyrosine kinase): ExTRI2, TRRUST, SIGNOR (4 up, 0 down); PMID 17312387
- STAT3 (signal transducer and activator of transcription 3): ExTRI2; PMID 31205542
- CEBPZ (CCAAT enhancer binding protein zeta): ExTRI2; PMID 29507081
- RFC1 (replication factor C subunit 1): ExTRI2 (2 up, 0 down); PMID 33414468
- MAPK8 (mitogen-activated protein kinase 8): ExTRI2; PMID 31205542
- MAPK9 (mitogen-activated protein kinase 9): ExTRI2; PMID 31205542
- MAD2L2 (mitotic arrest deficient 2 like 2): ExTRI2 (2 up, 0 down); PMID 31263147
- PCNA (proliferating cell nuclear antigen): ExTRI2; PMID 28276310
- FOXM1 (forkhead box M1): ExTRI2 (4 up, 1 down); PMID 28276310, 37382415
- MCM3 (minichromosome maintenance complex component 3): ExTRI2 (2 up, 0 down); PMID 31263147
- SLC2A1 (solute carrier family 2 member 1): ExTRI2 (3 up, 0 down); PMID 37382415
- MFN2 (mitofusin 2): ExTRI2; PMID 33602894
- CDH2 (cadherin 2): ExTRI2; PMID 28276310
- HSPB1 (heat shock protein family B (small) member 1): ExTRI2; PMID 31205542
- HPSE2 (heparanase 2 (inactive)): ExTRI2, TRRUST, SIGNOR (4 up, 0 down); PMID 17312387
- EPHB2 (EPH receptor B2): ExTRI2, TRRUST, SIGNOR (4 up, 0 down); PMID 17312387
- ATM (ATM serine/threonine kinase): ExTRI2, TRRUST, SIGNOR (5 up, 0 down); PMID 17312387, 22694310

Repressed targets (9):
- IRAG1 (inositol 1,4,5-triphosphate receptor associated 1): TRRUST; PMID 17312387
- PARP1 (poly(ADP-ribose) polymerase 1): ExTRI2; PMID 34416489
- NFKB1 (nuclear factor kappa B subunit 1): TRRUST, SIGNOR (0 up, 4 down); PMID 17312387
- RRAS2 (RAS related 2): ExTRI2, TRRUST, SIGNOR (0 up, 5 down); PMID 17312387
- DCTN6 (dynactin subunit 6): ExTRI2; PMID 28276310
- IRF7 (interferon regulatory factor 7): ExTRI2; PMID 33383560
- MADCAM1 (mucosal vascular addressin cell adhesion molecule 1): ExTRI2, TRRUST, SIGNOR (0 up, 5 down); PMID 17312387
- CDH1 (cadherin 1): ExTRI2; PMID 28276310
- SSPN (sarcospan): ExTRI2, TRRUST, SIGNOR (0 up, 5 down); PMID 17312387

Targets with no sign in the literature, given a positive sign by the database's default rules (5):
- CHD1L (chromodomain helicase DNA binding protein 1 like): ExTRI2; PMID 33644029
- ESR1 (estrogen receptor 1): ExTRI2; PMID 30315845
- JAK2 (Janus kinase 2): ExTRI2; PMID 28276310
- MMP2 (matrix metallopeptidase 2): ExTRI2; PMID 32582971
- MMP9 (matrix metallopeptidase 9): ExTRI2; PMID 32582971

Regulator: BTF3 (basic transcription factor 3)
